# lysosomal-trafficking regulator
KEGG ortholog K22937
Symbol: LYST, CHS1

[Diseases]
- Chediak-Higashi syndrome (H02021)

[Functional classification]
- KEGG Orthology (KO) > Brite Hierarchies > Protein families: genetic information processing > Membrane trafficking
- Membrane trafficking > Endosome - Lysosome transport > Others > Others

[Genes in model organisms]
- Homo sapiens (human): LYST
- Mus musculus (house mouse): Lyst
- Drosophila melanogaster (fruit fly): mv
- Rattus norvegicus (rat): Lyst
- Danio rerio (zebrafish): lyst

[References]
- Nagle DL et al. Identification and mutation analysis of the complete gene for Chediak-Higashi syndrome. Nat Genet 14:307-11 (1996) PMID:8896560
